EC 1.2.3.1: aldehyde oxidase (BRENDA) (part 9 of 10)
Reaction: an aldehyde + H2O + O2 = a carboxylate + H2O2

Protein in Rattus sp.: studied in [Hupert 1991, Bhat 1988a, Bhat 1988b]; experimental thyroid disorders [Mandal 1987]
Natural substrates and products in Rattus sp.: retinal + O2 + H2O -> retinoate + H2O2 [Hupert 1991]; all-trans-retinal + O2 + H2O -> all-trans-retinoate + H2O2 [Bhat 1988a, Bhat 1988b]; retinal + O2 + H2O -> retinoate + H2O2 (activity is dependent on vitamin A levels of tissues) [Bhat 1988a]; retinal + O2 + H2O -> retinoate + H2O2 (involved in vitamin A metabolism, increased activity of cells in hyperthyroidism, decreased activity of cells in hypothyroidism) [Mandal 1987]
Substrates and products in Rattus sp.: all-trans-retinal + O2 + H2O -> all-trans-retinoate + H2O2 [Bhat 1988b]
Cofactors in Rattus sp.: FAD [Bhat 1988a]
Activators (+) in Rattus sp.: NAD+ (stimulation of retinoic acid formation up to 0.1 mM, more effective than NADH) [Hupert 1991]; NADH (stimulation of retinoic acid formation up to 0.1 mM) [Hupert 1991]; NAD+ 132% activation [Bhat 1988b]; NADH 79% activation [Bhat 1988b]; NADP+ 95% activation [Bhat 1988b]; NADPH 179% activation [Bhat 1988b]
Inhibitors (-) in Rattus sp.: DTT (more than 50% inhibition at 1.6 mM) [Hupert 1991]; 2-Aminobenzaldehyde (complete inhibition at 5 mM, partially reversed by retinal) [Bhat 1988a]; 4'-(9-acridinylamino)methanesulfonaniside (dose-dependent inhibition, no complete inhibition) [Bhat 1988a]; acetaldehyde (77% inhibition at 5 mM, partially reversed by retinal) [Bhat 1988a]; hydroxytoluene (butylated, 50% inhibition at 1 mM) [Bhat 1988a]; p-hydroxymercuribenzoate (complete inhibition at 3 mM, reversed by DTT) [Bhat 1988a]; propyl 3,4,5-trihydroxybenzoate (91% inhibition at 3 mM) [Bhat 1988a]; Quinacrine (76% inhibition at 1 mM, partially reversed by FAD) [Bhat 1988a]; retinol (complete inhibition at 0.5 mM) [Bhat 1988a]
KM in Rattus sp.: 0.25 mM for retinal [Hupert 1991]
Localisation in Rattus sp.: cytoplasm [Hupert 1991, Bhat 1988a]
Source tissue in Rattus sp.: liver [Hupert 1991, Mandal 1987]; kidney [Bhat 1988a]; kidney highest activity [Bhat 1988b]; lung [Bhat 1988b]; testis [Bhat 1988b]
pH optimum in Rattus sp.: 7.7-9.7 [Hupert 1991]; 7.5 [Bhat 1988a]
Temperature optimum in Rattus sp.: 37 °C [Bhat 1988a]; 37 [Bhat 1988b]
Storage in Rattus sp.: -70°C, stable for 6 months [Bhat 1988a]
KM (mM) in Rattus sp.: 0.125 all-trans retinal [Bhat 1988b]

Protein in Pseudomonas stutzeri: 12695 [Uchida 2005]
Substrates and products in Pseudomonas stutzeri: 2-methylbenzaldehyde + H2O + O2 -> 2-methylbenzoate + H2O2 (7% of activity with n-hexylaldehyde) [Uchida 2005]; 3-methylbenzaldehyde + H2O + O2 -> 3-methylbenzoate + H2O2 (42% of activity with n-hexylaldehyde) [Uchida 2005]; 4-methylbenzaldehyde + H2O + O2 -> 4-methylbenzoate + H2O2 (40% of activity with n-hexylaldehyde) [Uchida 2005]; acetaldehyde + H2O + O2 -> acetate + H2O2 (51% of activity with n-hexylaldehyde) [Uchida 2005]; benzaldehyde + H2O + O2 -> benzoate + H2O2 (41% of activity with n-hexylaldehyde) [Uchida 2005]; citral + H2O + O2 -> (2E)-3,7-dimethylocta-2,6-dienoic acid + H2O2 (13% of activity with n-hexylaldehyde) [Uchida 2005]; crotonaldehyde + H2O + O2 -> crotonate + H2O2 (32% of activity with n-hexylaldehyde) [Uchida 2005]; DL-glyceraldehyde + H2O + O2 -> DL-glycerate + H2O2 (5% of activity with n-hexylaldehyde) [Uchida 2005]; formaldehyde + H2O + O2 -> formate + H2O2 (2% of activity with n-hexylaldehyde, aldehyde oxidase might be effective for the removal of formaldehyde contained in wastewater) [Uchida 2005]; glutaraldehyde + H2O + O2 -> glutarate + H2O2 (30% of activity with n-hexylaldehyde) [Uchida 2005]; n-heptylaldehyde + H2O + O2 -> heptanoate + H2O2 (78% of activity with n-hexylaldehyde) [Uchida 2005]; n-hexylaldehyde + H2O + O2 -> hexanoate + H2O2 [Uchida 2005]; phthalaldehyde + H2O + O2 -> phthalic acid + H2O2 (13% of activity with n-hexylaldehyde) [Uchida 2005]; salicylaldehyde + H2O + O2 -> salicylic acid + H2O2 (8% of activity with n-hexylaldehyde) [Uchida 2005]; terephthalaldehyde + H2O + O2 -> terephthalic acid + H2O2 (45% of activity with n-hexylaldehyde) [Uchida 2005]; valeraldehyde + H2O + O2 -> valerate + H2O2 (67% of activity with n-hexylaldehyde) [Uchida 2005]; vanillin + H2O + O2 -> vanillic acid + H2O2 (17% of activity with n-hexylaldehyde) [Uchida 2005]; veratraldehyde + H2O + O2 -> veratric acid + H2O2 (18% of activity with n-hexylaldehyde) [Uchida 2005]
Metals and ions in Pseudomonas stutzeri: Iron (3.3 mol Fe per mol protein) [Uchida 2005]; Molybdenum (0.34 mol Mo per mol protein) [Uchida 2005]
KM in Pseudomonas stutzeri: 0.22 mM for n-hexylaldehyde (37°C, pH 7.0) [Uchida 2005]; 29 mM for formaldehyde (37°C, pH 7.0) [Uchida 2005]
Subunits in Pseudomonas stutzeri: x * 83000 + x * 38000 + x * 18000, SDS-PAGE [Uchida 2005]
Molecular weight in Pseudomonas stutzeri: 18000 Da (x * 83000 + x * 38000 + x * 18000, SDS-PAGE) [Uchida 2005]; 38000 Da (x * 83000 + x * 38000 + x * 18000, SDS-PAGE) [Uchida 2005]; 83000 Da (x * 83000 + x * 38000 + x * 18000, SDS-PAGE) [Uchida 2005]; 160000 Da (native PAGE) [Uchida 2005]
pH optimum in Pseudomonas stutzeri: 7 [Uchida 2005]
pH range in Pseudomonas stutzeri: 6-10 (more than 90% activity) [Uchida 2005]
Temperature optimum in Pseudomonas stutzeri: 37 °C [Uchida 2005]
Thermal stability in Pseudomonas stutzeri: 60 °C (4% loss of activity after 30 min) [Uchida 2005]; 70 °C (8% loss of activity after 30 min) [Uchida 2005]; 80 °C (50% loss of activity after 30 min) [Uchida 2005]

Protein in Burkholderia sp. AIU 129: studied in [Yamada 2015]
Substrates and products in Burkholderia sp. AIU 129: acetaldehyde + O2 + H2O -> acetate + H2O2 [Yamada 2015]; benzaldehyde + H2O + O2 -> benzoate + H2O2 [Yamada 2015]; butylaldehyde + H2O + O2 -> butanoate + H2O2 [Yamada 2015]; formaldehyde + H2O + O2 -> formate + H2O2 [Yamada 2015]; glycolaldehyde + H2O + O2 -> hydroxyacetic acid + H2O2 [Yamada 2015]; glyoxal + H2O + O2 -> glyoxylate + H2O2 [Yamada 2015]; no substrates: glycolate and alcohols such as ethanol, 1-propanol, 2-methoxyethanol, ethylene glycol and glycerol [Yamada 2015]; propionaldehyde + H2O + O2 -> propionate + H2O2 [Yamada 2015]
Inhibitors (-) in Burkholderia sp. AIU 129: 8-hydroxyquinoline (1 mM, 20% residual activity) [Yamada 2015]; alpha,alpha'-dipyridyl (1 mM, 49% residual activity) [Yamada 2015]; Cu2+ (1 mM, 4% residual activity) [Yamada 2015]; Fe2+ (1 mM, no residual activity) [Yamada 2015]; Mo5+ (1 mM, 6% residual activity) [Yamada 2015]; phenylhydrazine (1 mM, 6% residual activity) [Yamada 2015]; Zn2+ (1 mM, 67% residual activity) [Yamada 2015]
KM in Burkholderia sp. AIU 129: 0.06 mM for benzaldehyde (pH 7.0, 30°C) [Yamada 2015]; 0.1 mM for butylaldehyde (pH 7.0, 30°C) [Yamada 2015]; 0.34 mM for acetaldehyde (pH 7.0, 30°C) [Yamada 2015]; 0.74 mM for propionaldehyde (pH 7.0, 30°C) [Yamada 2015]; 1 mM for glycolaldehyde (pH 7.0, 30°C) [Yamada 2015]; 12.3 mM for Glyoxal (pH 7.0, 30°C) [Yamada 2015]; 35.9 mM for formaldehyde (pH 7.0, 30°C) [Yamada 2015]
Subunits in Burkholderia sp. AIU 129: heterotrimer (1 * 76000, alpha-subunit, plus 1 * 36000, beta-subunit, plus 1 * 14000, gamma-subunit) [Yamada 2015]
Molecular weight in Burkholderia sp. AIU 129: 14000 Da [Yamada 2015]; 36000 Da [Yamada 2015]; 76000 Da [Yamada 2015]; 130000 Da (gel filtration) [Yamada 2015]
pH optimum in Burkholderia sp. AIU 129: 6 [Yamada 2015]
pH range in Burkholderia sp. AIU 129: 7-8 (more than 70% of maximum activity) [Yamada 2015]
Temperature optimum in Burkholderia sp. AIU 129: 50 °C [Yamada 2015]
Thermal stability in Burkholderia sp. AIU 129: 70 °C (30 min, morethan 50% residual activity) [Yamada 2015]
Names used in Burkholderia sp. AIU 129: ALOD [Yamada 2015]

Protein in Pisum sativum: AO1 (B0LAZ9), AO2 (B0LB00), AO3 (B0LB01) (cultivar Little Marvel; AO1 (B0LAZ9): cultivar Little Marvel; AO2 (B0LB00): cultivar Little Marvel; AO3 (B0LB01): cultivar Little Marvel) [Zdunek-Zastocka 2010]
Substrates and products in Pisum sativum: abscisic aldehyde + H2O + O2 -> abscisic acid + H2O2 [Zdunek-Zastocka 2010]; indole-3-aldehyde + H2O + O2 -> indole-3-carboxylate + H2O2 [Zdunek-Zastocka 2010]; isoforms AO-alpha and AO-beta cannot oxidize abscisic aldehyde [Zdunek-Zastocka 2010]
Cofactors in Pisum sativum: FAD [Zdunek-Zastocka 2010]
Metals and ions in Pisum sativum: Molybdenum (aldehyde oxidase is a molybdenohydroxylase) [Zdunek-Zastocka 2010]
Function in Pisum sativum: metabolism (aldehyde oxidase catalyzes the final step in the synthesis of abscisic acid and possibly of indole-3-acetic acid) [Zdunek-Zastocka 2010]
Expression in Pisum sativum: up-regulated (isoform AO1 transcripts are at their highest level from 3 to 8 days after flowering) [Zdunek-Zastocka 2010]; up-regulated (the level of isoform AO2 expression is high at the early stages of embryo development (from 3 to 8 days after flowering)) [Zdunek-Zastocka 2010]; up-regulated (the transcript level of isoform AO3 reaches a maximum between 7 and 10 days after flowering) [Zdunek-Zastocka 2010]
Source tissue in Pisum sativum: cotyledon [Zdunek-Zastocka 2010]; embryo [Zdunek-Zastocka 2010]; fruit [Zdunek-Zastocka 2010]; pericarp [Zdunek-Zastocka 2010]; seed (in mature dry seeds, aldehyde oxidase activity and expression of is restricted to the embryonic tissues) [Zdunek-Zastocka 2010]; seed coat (during the early stages of seed development, the aldehyde oxidase activity in seeds is almost exclusively restricted to the seed coat) [Zdunek-Zastocka 2010]; seedling [Zdunek-Zastocka 2010]
Names used in Pisum sativum: aldehyde oxidase 1 (isoform) [Zdunek-Zastocka 2010]; aldehyde oxidase 2 (isoform) [Zdunek-Zastocka 2010]; aldehyde oxidase 3 (isoform) [Zdunek-Zastocka 2010]; AO-alpha (isoform) [Zdunek-Zastocka 2010]; AO-beta (isoform) [Zdunek-Zastocka 2010]; AO-delta (isoform) [Zdunek-Zastocka 2010]; AO-gamma (isoform) [Zdunek-Zastocka 2010]; AO-kappa (isoform) [Zdunek-Zastocka 2010]; AO1 (isoform) [Zdunek-Zastocka 2010]; AO2 (isoform) [Zdunek-Zastocka 2010]; AO3 (isoform) [Zdunek-Zastocka 2010]

Protein in Plutella xylostella: A0A1L8D6P5 [Wang 2021]
Substrates and products in Plutella xylostella: 2-methyl-E-2-butenal + H2O + O2 -> 2-methyl-E-2-butenoic acid + H2O2 [Wang 2021]; acrolein + H2O + O2 -> acrylic acid + H2O2 [Wang 2021]; aldicarb + H2O + O2 -> ? + H2O2 [Wang 2021]; benzaldehyde + H2O + O2 -> benzoic acid + H2O2 [Wang 2021]; butanal + H2O + O2 -> butanoic acid + H2O2 [Wang 2021]; citral + H2O + O2 -> (2E)-3,7-dimethylocta-2,6-dienoic acid + H2O2 [Wang 2021]; E,E-2,4-decadienal + 2 H2O + 2 O2 -> E,E-2,4-decadienoic acid + 2 H2O2 [Wang 2021]; E-2-hexenal + H2O + O2 -> E-2-hexenoic acid + H2O2 [Wang 2021]; E-2-octenal + H2O + O2 -> E-2-octenoic acid + H2O2 [Wang 2021]; E-2-pentenal + H2O + O2 -> E-2-pentenoic acid + H2O2 [Wang 2021]; heptanal + H2O + O2 -> heptanoic acid + H2O2 [Wang 2021]; enzyme oxidizes both sex pheromone compounds as well as plant-derived aldehydes with distinct activities [Wang 2021]; nonanal + H2O + O2 -> nonanoic acid + H2O2 [Wang 2021]; pentanal + H2O + O2 -> pentanoic acid + H2O2 [Wang 2021]; phenylacetaldehyde + H2O + O2 -> phenylacetic acid + H2O2 [Wang 2021]; propanal + H2O + O2 -> propanoic acid + H2O2 [Wang 2021]; Z-3-hexenal + H2O + O2 -> Z-3-hexenoic acid + H2O2 [Wang 2021]
Source tissue in Plutella xylostella: antenna [Wang 2021]
pH optimum in Plutella xylostella: 8 [Wang 2021]
Temperature optimum in Plutella xylostella: 30 °C [Wang 2021]
Temperature range in Plutella xylostella: 60 °C (64% residual activity) [Wang 2021]; 70 °C (23% residual activity) [Wang 2021]
Thermal stability in Plutella xylostella: 20-40 °C [Wang 2021]
Crystal structure in Plutella xylostella: modeling of structure and docking of substrates [Wang 2021]
Cloning in Plutella xylostella: expression in Escherichai coli [Wang 2021]
Purification in Plutella xylostella: recombinant protein [Wang 2021]
Names used in Plutella xylostella: AOX3 [Wang 2021]

Protein in Mesocricetus auratus: studied in [Sugihara 1999, Tatsumi 1987, Kitamura 1984a]
Natural substrates and products in Mesocricetus auratus: enzyme plays an important role in detoxification of the toxic heterocycles synthesized by certain plants [Sugihara 1999]
Substrates and products in Mesocricetus auratus: 2-hydroxypyrimidine + H2O + O2 -> uracil + H2O2 [Sugihara 1999]; benzaldehyde + H2O + O2 -> benzoic acid + H2O2 [Sugihara 1999]; N1-methylnicotinamide + H2O + O2 -> N1-methyl-2-pyridone-5-carboxamide + N1-methyl-4-pyridone-3-carboxamide + H2O2 [Sugihara 1999]; acetophenone oxime + H2O + 2-hydroxypyrimidine -> acetophenone + NH3 [Tatsumi 1987]; electron donor + nicotinamide N-oxide -> nicotinamide + electron acceptor (2-hydroxypyrimidine as electron acceptor) [Kitamura 1984a]
Cofactors in Mesocricetus auratus: FAD [Sugihara 1999]
Metals and ions in Mesocricetus auratus: Fe2+ [Sugihara 1999]; Mo5+ [Sugihara 1999]
Inhibitors (-) in Mesocricetus auratus: chlorpromazine (94% inhibition at 0.1 mM) [Sugihara 1999]; CuSO4 (85% inhibition at 0.1 mM) [Sugihara 1999]; dicoumarol (43% inhibition at 0.1 mM) [Sugihara 1999]; KCN (95% inhibition at 1 mM) [Sugihara 1999]; menadione (91.5% inhibition at 0.01 mM) [Sugihara 1999]; p-chloromercuribenzoic acid (96% inhibition at 0.1 mM) [Sugihara 1999]; Quinacrine (74% inhibition at 0.1 mM) [Sugihara 1999]
KM in Mesocricetus auratus: 0.0044 mM for 2-hydroxypyrimidine [Sugihara 1999]; 0.019 mM for benzaldehyde [Sugihara 1999]
Specific activity in Mesocricetus auratus: 0.77 µmol/min/mg [Sugihara 1999]
Localisation in Mesocricetus auratus: cytosol [Sugihara 1999, Tatsumi 1987, Kitamura 1984a]
Source tissue in Mesocricetus auratus: liver [Sugihara 1999, Tatsumi 1987, Kitamura 1984a]
Subunits in Mesocricetus auratus: dimer (alpha2, 2 * 144800, SDS-PAGE) [Sugihara 1999]
Molecular weight in Mesocricetus auratus: 144800 Da (alpha2, 2 * 144800, SDS-PAGE) [Sugihara 1999]; 288000 Da (gel filtration) [Sugihara 1999]

Protein in Desulfovibrio desulfuricans: ATCC 27774 [Duarte 2000]
Substrates and products in Desulfovibrio desulfuricans: acetaldehyde + H2O + O2 -> acetic acid + H2O2 (2,6-dichlorophenol-indophenol as electron acceptor) [Duarte 2000]; benzaldehyde + H2O + O2 -> benzoic acid + H2O2 (2,6-dichlorophenol-indophenol also as electron acceptor) [Duarte 2000]; butanal + H2O + O2 -> butyric acid + H2O2 (2,6-dichlorophenol-indophenol as electron acceptor) [Duarte 2000]; propionaldehyde + H2O + O2 -> propionic acid + H2O2 (2,6-dichlorophenol-indophenol as electron acceptor) [Duarte 2000]
Cofactors in Desulfovibrio desulfuricans: molybdopterin cytosine dinucleotide [Duarte 2000]
Metals and ions in Desulfovibrio desulfuricans: Fe2+ (Fe/S center type I and Fe/S center type II) [Duarte 2000]; Mo5+ [Duarte 2000]
Inhibitors (-) in Desulfovibrio desulfuricans: arsenite (65% inhibition at 20 mM) [Duarte 2000]; Isopropanol (moderate inhibitor) [Duarte 2000]; nitrate (moderate inhibitor) [Duarte 2000]; phosphate (moderate inhibitor) [Duarte 2000]
KM in Desulfovibrio desulfuricans: 0.012 mM for propionaldehyde [Duarte 2000]; 0.105 mM for butanaldehyde [Duarte 2000]; 0.151 mM for benzaldehyde [Duarte 2000]; 0.25 mM for acetaldehyde [Duarte 2000]
Specific activity in Desulfovibrio desulfuricans: 0.8 µmol/min/mg (2,6-dichlorophenol-indophenol under aerobic conditions as electron acceptor) [Duarte 2000]
Subunits in Desulfovibrio desulfuricans: dimer (alpha2, 2 * 100000, SDS-PAGE) [Duarte 2000]
Molecular weight in Desulfovibrio desulfuricans: 100000 Da (alpha2, 2 * 100000, SDS-PAGE) [Duarte 2000]; 200000 Da (gel filtration) [Duarte 2000]
pH optimum in Desulfovibrio desulfuricans: 7.6 [Duarte 2000]
pH stability in Desulfovibrio desulfuricans: 4.9-9.5 [Duarte 2000]
Crystal structure in Desulfovibrio desulfuricans: 2.8 A resolution, 98% complete [Duarte 2000]
Names used in Desulfovibrio desulfuricans: AOR [Duarte 2000]

Protein in Gallus gallus: studied in [Dick 2005]; Q2QB49, Q2QB50 (Q2QB49: isoform aldehyde oxidase 2; Q2QB50: isoform aldehyde oxidase 1) [Terao 2006]; Q2QB49, Q2QB50 [Garattini 2008]; Q2QB50 [Graessler 2007]
Substrates and products in Gallus gallus: imidacloprid + H2O + O2 + N-methylnicotinamide -> nitroso-imidacloprid + amino-imidacloprid + H2O2 + ? (product: in presence of N-methylnicotinamide, ratio of amino- to nitroso-products is 2.0 to 1.8) [Dick 2005]; benzaldehyde + H2O + O2 -> benzoic acid + H2O2 [Terao 2006]; enzyme is devoid of xanthine oxidase or hypoxanthine oxidase activity [Terao 2006]; retinaldehyde + H2O + O2 -> retinoic acid + H2O2 [Terao 2006]; retinal + O2 + H2O -> retinoic acid + H2O2 [Graessler 2007]
Localisation in Gallus gallus: cytosol [Dick 2005]
Source tissue in Gallus gallus: liver [Dick 2005]; heart [Terao 2006]; kidney (high level of enzyme mRNA) [Terao 2006]; no enzymic activity in liver [Terao 2006]; liver (only trace amounts of AOX1 activity) [Garattini 2008]
Subunits in Gallus gallus: monomer (1 * 150000, SDS-PAGE and calculated) [Terao 2006]
Molecular weight in Gallus gallus: 150000 Da (gel filtration) [Terao 2006]
Names used in Gallus gallus: aldehyde oxidase 1 [Garattini 2008, Graessler 2007]; aldehyde oxidase 2 [Garattini 2008]; AOH [Garattini 2008]; AOX1 [Garattini 2008, Graessler 2007]

Protein in Canis lupus familiaris: studied in [BRENDA reference 390380]; beagle dog [Klecker 2006]; Q2QB47, Q2QB48 (Q2QB47: isoform aldehyde oxidase 3; Q2QB48: isoform aldehyde oxidase 2) [Terao 2006]; Q2QB47, Q2QB48 [Garattini 2008]
Natural substrates and products in Canis lupus familiaris: 3 brimonidine + 4 H2O + 4 O2 -> 2-oxobrimonidine + 3-oxobrimonidine + 2,3-dioxobrimonidine + 4 H2O2 [BRENDA reference 390380]
Substrates and products in Canis lupus familiaris: no substrate: zebularine [Klecker 2006]; low and negligible quinine-oxidizing activity [Garattini 2008]
Localisation in Canis lupus familiaris: cytosol [Klecker 2006]
Source tissue in Canis lupus familiaris: liver [Klecker 2006]; no enzymic activity in liver [Terao 2006]; nasal mucosa (only tissue examined with singificant levels of transcript) [Terao 2006]; tear gland (high levels of transcript) [Terao 2006]; completely devoid of liver aldehyde oxidase activity [Garattini 2008]
Names used in Canis lupus familiaris: AOH2 [Terao 2006, Garattini 2008]; AOH3 [Terao 2006, Garattini 2008]; aldehyde oxidase 2 [Garattini 2008]; aldehyde oxidase 3 [Garattini 2008]

Protein in Heliothis virescens: studied in [Tasayco 1990a, Tasayco 1990b]
Substrates and products in Heliothis virescens: (Z)-11-hexadecenal + H2O + O2 -> (Z)-11-hexadecenoic acid + H2O2 [Tasayco 1990a, Tasayco 1990b]; (Z)-9-tetradecenal + H2O + O2 -> (Z)-9-tetradecenoic acid + H2O2 [Tasayco 1990a, Tasayco 1990b]; benzaldehyde + H2O + O2 -> benzoic acid + H2O2 [Tasayco 1990a, Tasayco 1990b]; (Z)-7-dodecenal + H2O + O2 -> (Z)-7-dodecenoic acid + H2O2 [Tasayco 1990b]; (Z)-7-tetradecenal + H2O + O2 -> (Z)-7-tetradecenoic acid + H2O2 [Tasayco 1990b]; (Z)-9-hexadecenal + H2O + O2 -> (Z)-9-hexadecenoic acid + H2O2 [Tasayco 1990b]; butanal + H2O + O2 -> butyric acid + H2O2 [Tasayco 1990b]; n-alkanal + H2O + O2 -> n-alkanoic acid + H2O2 (C5-C10, C12, C14 with decreasing activities) [Tasayco 1990b]; propionaldehyde + H2O + O2 -> propionic acid + H2O2 [Tasayco 1990b]
Inhibitors (-) in Heliothis virescens: (Z)1,11-hexadecadien-3-one (slight inhibition) [Tasayco 1990b]
Localisation in Heliothis virescens: cytosol [Tasayco 1990b]
Source tissue in Heliothis virescens: antenna [Tasayco 1990a, Tasayco 1990b]; hemolymph [Tasayco 1990b]; leg [Tasayco 1990b]
Temperature optimum in Heliothis virescens: 30 °C (assay at) [Tasayco 1990b]
Names used in Heliothis virescens: AO [Tasayco 1990a]

Protein in Drosophila melanogaster: studied in [Chanteux 1985, Warner 1981, Kuhn 1977, Andres 1976]; AOX1 (Q9VF53) [Garattini 2008]
Cofactors in Drosophila melanogaster: FAD (0.3-0.5 mol per mol enzyme) [Andres 1976]
Metals and ions in Drosophila melanogaster: Fe2+ [Andres 1976]; Mo5+ [Andres 1976]
Localisation in Drosophila melanogaster: cytosol [Chanteux 1985]; mitochondrion (light and heavy mitochondrial fractions) [Chanteux 1985]
Subunits in Drosophila melanogaster: dimer (alpha2, 2 * 140000, SDS-PAGE) [Andres 1976]
Molecular weight in Drosophila melanogaster: 140000 Da (alpha2, 2 * 140000, SDS-PAGE) [Andres 1976]; 280000 Da (gel filtration) [Andres 1976]
pH optimum in Drosophila melanogaster: 8 [Warner 1981]
Temperature optimum in Drosophila melanogaster: 30 °C (assay at) [Warner 1981]
Names used in Drosophila melanogaster: AO [Chanteux 1985, Warner 1981]; AOX1 [Garattini 2008]; AOX2 [Garattini 2008]; AOX4 [Garattini 2008]

Protein in Callithrix jacchus: F6Y8K6 [Uehara 2017]
Substrates and products in Callithrix jacchus: carbazeran + H2O + O2 -> ? + H2O2 [Uehara 2017]; phthalazine + H2O + O2 -> 1-phthalazinone + H2O2 [Uehara 2017]
KM in Callithrix jacchus: 0.0013 mM for Phthalazine (recombinant enzyme, pH 7.4, 37°C) [Uehara 2017]; 0.0057 mM for Phthalazine (liver cytosolic fraction, pH 7.4, 37°C) [Uehara 2017]
Localisation in Callithrix jacchus: cytosol [Uehara 2017]
Source tissue in Callithrix jacchus: brain [Uehara 2017]; kidney [Uehara 2017]; liver [Uehara 2017]; liver (most abundant expression in liver) [Uehara 2017]; lung [Uehara 2017]; small intestine [Uehara 2017]
Subunits in Callithrix jacchus: x * 150000, SDS-PAGE [Uehara 2017]
Cloning in Callithrix jacchus: expression in Escherichia coli [Uehara 2017]
Names used in Callithrix jacchus: AOX1 [Uehara 2017]

Protein in Methylobacillus sp. KY4400: aomm (Q84IX9), aoms (Q84IY0), aoml (Q84IX8) (Q84IY0 i.e. small subunit AOMS, Q84IX9 i.e. medium subunit AOMM, Q84IX8 i.e. large subunit AOML) [Uchida 2018]
Substrates and products in Methylobacillus sp. KY4400: acetaldehyde + H2O + O2 -> acetic acid + H2O2 [Uchida 2018]; benzaldehyde + H2O + O2 -> benzoic acid + H2O2 [Uchida 2018]; butanal + H2O + O2 -> butyric acid + H2O2 [Uchida 2018]; formaldehyde + H2O + O2 -> formic acid + H2O2 [Uchida 2018]; heptanal + H2O + O2 -> heptanoic acid + H2O2 [Uchida 2018]; hexanal + H2O + O2 -> hexanoic acid + H2O2 [Uchida 2018]; no substrates: xanthine and N'-methylnicotinamide [Uchida 2018]; vanillin + H2O + O2 -> vanillic acid + H2O2 [Uchida 2018]
Cofactors in Methylobacillus sp. KY4400: [4Fe-4S]-center (presence of a [4Fe-4 S] cluster in the medium subunit) [Uchida 2018]
Metals and ions in Methylobacillus sp. KY4400: Molybdenum (protein contains 0.96 mol of Mo and 0.78 mol of 5'-CMP per mol of enzyme) [Uchida 2018]
Subunits in Methylobacillus sp. KY4400: trimer (x * 17000 plus x * 35000 plus x * 83000, SDS-PAGE) [Uchida 2018]
Molecular weight in Methylobacillus sp. KY4400: 142000 Da (gel filtration) [Uchida 2018]
Crystal structure in Methylobacillus sp. KY4400: structure of recombinant aldehyde oxidase at 2.5 A resolution, a narrow funnel leading to the si-face of the isoalloxazine ring of FAD is found. In the molybdenum catalytic centre a tryptophan is situated near the centre instead of the alanine present in other xanthine oxidase family members [Uchida 2018]
Names used in Methylobacillus sp. KY4400: AOMM [Uchida 2018]

Protein in Sus scrofa: studied in [Tatsumi 1987, Kitamura 1984a, Felsted 1973]
Substrates and products in Sus scrofa: acetophenone oxime + H2O + 2-hydroxypyrimidine -> acetophenone + NH3 [Tatsumi 1987]; electron donor + nicotinamide N-oxide -> nicotinamide + electron acceptor (2-hydroxypyrimidine as electron acceptor) [Kitamura 1984a]; imidacloprid + H2O + O2 + N-methylnicotinamide -> nitroso-imidacloprid + amino-imidacloprid + H2O2 + ? [Felsted 1973]; N1-propylnicotinamide + H2O + O2 -> N1-propyl-2-pyridone-5-carboxamide + N1-propyl-4-pyridone-3-carboxamide + H2O2 [Felsted 1973]
Cofactors in Sus scrofa: FAD [Felsted 1973]
Metals and ions in Sus scrofa: Fe2+ [Felsted 1973]
KM in Sus scrofa: 0.36 mM for N-methylnicotinamide [Felsted 1973]
Specific activity in Sus scrofa: 0.11 µmol/min/mg [Felsted 1973]
Source tissue in Sus scrofa: liver [Tatsumi 1987, Kitamura 1984a, Felsted 1973]
Molecular weight in Sus scrofa: 270000 Da (disc gel electrophoresis) [Felsted 1973]
pH optimum in Sus scrofa: 9.5 [Felsted 1973]; 10.5 [Felsted 1973]
Storage in Sus scrofa: storage leeds to polymerization, prevention is achieved with thiol reagents like 5 mM cysteine [Felsted 1973]

Protein in Hordeum vulgare: studied in [Omarov 2003]
Substrates and products in Hordeum vulgare: abscisic aldehyde + O2 + H2O -> abscisic acid + H2O2 [Omarov 2003]; indole-3-aldehyde + O2 + H2O -> indole-3-carboxylate + H2O2 [Omarov 2003]
Source tissue in Hordeum vulgare: root [Omarov 2003]
Subunits in Hordeum vulgare: dimer (2 * 160000, SDS-PAGE) [Omarov 2003]; dimer (1 * 160000 + 1 * 145000, isoenzyme AO3, SDS-PAGE) [Omarov 2003]; dimer (2 * 145000, isoenzyme AO4, SDS-PAGE) [Omarov 2003]
Molecular weight in Hordeum vulgare: 145000 Da (1 * 160000 + 1 * 145000, isoenzyme AO3, SDS-PAGE) [Omarov 2003]; 145000 Da (2 * 145000, isoenzyme AO4, SDS-PAGE) [Omarov 2003]; 160000 Da (2 * 160000, SDS-PAGE) [Omarov 2003]; 160000 Da (1 * 160000 + 1 * 145000, isoenzyme AO3, SDS-PAGE) [Omarov 2003]
Names used in Hordeum vulgare: AO2 [Omarov 2003]; AO3 [Omarov 2003]; AO4 [Omarov 2003]

Protein in Solanum lycopersicum: wild-type tomato and the Moco sulfurase mutant flacca. Upregulation of enzyme mRNA by abscisic acid and water-stress in leaves and roots and of enzyme synthesis and activity by drought [Yesbergenova 2005]; AO3 (Q9FV23), AO2 (Q9FV24), AO1 (Q9FV25) [Garattini 2008]
Natural substrates and products in Solanum lycopersicum: enzyme may be involved in synthesis of reactive oxygen species during water stress [Yesbergenova 2005]
Substrates and products in Solanum lycopersicum: 1-naphthaldehyde + H2O + O2 -> 1-naphthoic acid + H2O2 [Yesbergenova 2005]; 4-nitrobenzaldehyde + H2O + O2 -> 4-nitrobenzoic acid + H2O2 [Yesbergenova 2005]; hexanal + H2O + O2 -> hexanoic acid + H2O2 [Yesbergenova 2005]; indole-3-aldehyde + H2O + O2 -> indole-3-carboxylic acid + H2O2 [Yesbergenova 2005]; enzyme produces H2O2, but not O2, and requires a Moco sulfurase domain [Yesbergenova 2005]
Inhibitors (-) in Solanum lycopersicum: not inhibitory: diphenyleneiodonium [Yesbergenova 2005]
Source tissue in Solanum lycopersicum: leaf (enzyme activity in wild-type, no activity in Moco sulfurase mutant flacca) [Yesbergenova 2005]; root (enzyme activity in wild-type, no activity in Moco sulfurase mutant flacca) [Yesbergenova 2005]
Names used in Solanum lycopersicum: AOX1 [Garattini 2008]; AOX2 [Garattini 2008]; AOX3 [Garattini 2008]

References:
[Duarte 2000] Duarte, R.O.; Archer, M.; Dias, J.M.; Bursakov, S.; Huber, R.; Moura, I.; Romao, M.J.; Moura, J.J.G. Biochemical/spectroscopic characterization and preliminary x-ray analysis of a new aldehyde oxidoreductase isolated from Desulfovibrio desulfuricans ATCC 27774 (2000), Biochem. Biophys. Res. Commun., 268, 745-749.
[Sugihara 1999] Sugihara, K.; Katsuma, Y.; Tanaka, C.; Kitamura, S. Purification and some properties of hamster liver aldehyde oxidase (1999), Biol. Pharm. Bull., 22, 1246-1248.
[BRENDA reference 390380] BRENDA reference 390380 
[Tasayco 1990a] Tasayco, M.L.; Prestwich, G.D. A specific affinity reagent to distinguish aldehyde dehydrogenases and oxidases. Enzymes catalyzing aldehyde oxidation in an adult moth (1990), J. Biol. Chem., 265, 3094-3101.
[Tasayco 1990b] Tasayco, M.L.; Prestwich, G.D. Aldehyde-oxidizing enzymes in an adult moth: in vitro study of aldehyde metabolism in Heliothis virescens (1990), Arch. Biochem. Biophys., 278, 444-451.
[Tatsumi 1987] Tatsumi, K.; Ishigai, M. Oxime-metabolizing activity of liver aldehyde oxidase (1987), Arch. Biochem. Biophys., 253, 413-418.
[Chanteux 1985] Chanteux, B.; Libion-Mannaert, M.; Dernoncourt-Sterpin, C.; Wattiaux-De Cininck, S.; Elens, A. Ethanol metabolizing system in Drosophila melanogaster: subcellular distribution of some main enzymes (1985), Experientia, 41, 1543-1546.
[Kitamura 1984a] Kitamura, S.; Tatsumi, K. Involvement of liver aldehyde oxidase in the reduction of nicotinamide N-oxide (1984), Biochem. Biophys. Res. Commun., 120, 602-606.
[Warner 1981] Warner, C.K.; Finnerty, V. Molybdenum hydroxylases in Drosophila. II. Molybdenum cofactor in xanthine dehydrogenase, aldehyde oxidase and pyridoxal oxidase (1981), Mol. Gen. Genet., 184, 92-96.
[Kuhn 1977] Kuhn, D.T.; Cunningham, G.N. Aldehyde oxidase compartmentalization in Drosophila melanogaster wing imaginal disks (1977), Science, 196, 875-877.
[Andres 1976] Andres, R.Y. Aldehyde oxidase and xanthine dehydrogenase from wild-type Drosophila melanogaster and immunologically cross-reacting material from ma-1 mutants. Purification by immunoadsorption and characterization (1976), Eur. J. Biochem., 62, 591-600.
[Felsted 1973] Felsted, R.L.; Chu, A.E.Y.; Chaykin, S. Purification and properties of the aldehyde oxidases from hog and rabbit livers (1973), J. Biol. Chem., 248, 2580-2587.
[Hupert 1991] Hupert, J.; Mobarhan, S.; Layden, T.J.; Papa, V.M.; Lucchesi, D. In vitro formation of retinoic acid from retinal in rat liver (1991), Biochem. Cell Biol., 69, 509-514.
[Bhat 1988a] Bhat, P.; Poissant, L.; Lacroix, A. Properties of retinal-oxidizing enzyme activity in rat kidney (1988), Biochim. Biophys. Acta, 967, 211-217.
[Mandal 1987] Mandal, S.K.; Chaudhuri, B.D. Enzymic oxidation of vitamin A aldehyde to vitamin A acid by rat livers of experimental thyroid disorders (1987), Indian J. Exp. Biol., 25, 796-797.
[Bhat 1988b] Bhat, P.V.; Poissant, L.; Falardeau, P.; Lacroix, A. Enzymatic oxidation of all-trans retinal to retinoic acid in rat tissues (1988), Biochem. Cell Biol., 66, 735-740.
[Uchida 2005] Uchida, H.; Fukuda, T.; Satoh, Y.; Okamura, Y.; Toriyama, A.; Yamashita, A.; Aisaka, K.; Sakurai, T.; Nagaosa, Y.; Uwajima, T. Characterization and potential application of purified aldehyde oxidase from Pseudomonas stutzeri IFO12695 (2005), Appl. Microbiol. Biotechnol., 68, 53-56.
[Omarov 2003] Omarov, R.; Drager, D.; Tischner, R.; Lips, H. Aldehyde oxidase isoforms and subunit composition in roots of barley as affected by ammonium and nitrate (2003), Physiol. Plant., 117, 337-342.
[Yesbergenova 2005] Yesbergenova, Z.; Yang, G.; Oron, E.; Soffer, D.; Fluhr, R.; Sagi, M. The plant Mo-hydroxylases aldehyde oxidase and xanthine dehydrogenase have distinct reactive oxygen species signatures and are induced by drought and abscisic acid (2005), Plant J., 42, 862-876.
[Klecker 2006] Klecker, R.W.; Cysyk, R.L.; Collins, J.M. Zebularine metabolism by aldehyde oxidase in hepatic cytosol from humans, monkeys, dogs, rats, and mice: influence of sex and inhibitors (2006), Bioorg. Med. Chem., 14, 62-66.
[Dick 2005] Dick, R.A.; Kanne, D.B.; Casida, J.E. Identification of aldehyde oxidase as the neonicotinoid nitroreductase (2005), Chem. Res. Toxicol., 18, 317-323.
[Terao 2006] Terao, M.; Kurosaki, M.; Barzago, M.M.; Varasano, E.; Boldetti, A.; Bastone, A.; Fratelli, M.; Garattini, E. Avian and canine aldehyde oxidases. Novel insights into the biology and evolution of molybdo-flavoenzymes (2006), J. Biol. Chem., 281, 19748-19761.
[Garattini 2008] Garattini, E.; Fratelli, M.; Terao, M. Mammalian aldehyde oxidases: genetics, evolution and biochemistry (2008), Cell. Mol. Life Sci., 65, 1019-1048.
[Graessler 2007] Graessler, J.; Fischer, S. The dual substrate specificity of aldehyde oxidase 1 for retinal and acetaldehyde and its role in ABCA1 mediated efflux (2007), Horm. Metab. Res., 39, 775-776.
[Zdunek-Zastocka 2010] Zdunek-Zastocka, E. The activity pattern and gene expression profile of aldehyde oxidase during the development of Pisum sativum seeds (2010), Plant Sci., 179, 543-548.
[Yamada 2015] Yamada, M.; Adachi, K.; Ogawa, N.; Kishino, S.; Ogawa, J.; Kataoka, M.; Shimizu, S.; Isobe, K. A new aldehyde oxidase catalyzing the conversion of glycolaldehyde to glycolate from Burkholderia sp. AIU 129 (2015), J. Biosci. Bioeng., 119, 410-415.
[Uehara 2017] Uehara, S.; Uno, Y.; Okamoto, E.; Inoue, T.; Sasaki, E.; Yamazaki, H. Molecular cloning and characterization of marmoset aldehyde oxidase (2017), Drug Metab. Dispos., 45, 883-886 .
[Uchida 2018] Uchida, H.; Mikami, B.; Yamane-Tanabe, A.; Ito, A.; Hirano, K.; Oki, M. Crystal structure of an aldehyde oxidase from Methylobacillus sp. KY4400 (2018), J. Biochem., 163, 321-328 .
[Wang 2021] Wang, M.M.; He, M.; Wang, H.; Ma, Y.F.; Dewer, Y.; Zhang, F.; He, P. A candidate aldehyde oxidase in the antennae of the diamondback moth, Plutella xylostella (L.), is potentially involved in the degradation of pheromones, plant-derived volatiles and the detoxification of xenobiotics (2021), Pestic. Biochem. Physiol., 171, 104726 .